Curated chemical-gene interactions, Comparative Toxicogenomics Database
Organism: Mus musculus

The compound results in increased expression of mRNA:
- Arg1, Caprin1, Ccdc116, Ccl17, Cfi, Cldn2, Col18a1, Cox6b2, Cyp1a1, Dnajc3, Epor, Ereg, Evpl, Gfpt2, Ggta1, Hspa9, Kng1, Mapk14, Mbp, Myl3, Per2, Pknox2, Pparg, Pthlh, Serpinh1, Slc39a11, Spp1, Stom, Tdo2, Tnc, Ube2g2 (PMID 19925653)
- Chek1, Fosl1, Hells, Il1rl1, Junb, Mcm3, Nup54, Phex, Pik3r5, Prl2c3, Rad21, Rad51ap1, Rif1, Slc2a1, Stmn1, Tfrc, Vegfa (PMID 19000923)
- Ccna2, Ccnb1, Ccne1, Ccnf (PMID 12867420)
- Foxm1 (PMID 11238010)

The compound results in decreased expression of mRNA:
- Ccl5, Cd19, Cd37, Cd3d, Dock2, Gzma, Parn, Pou2f1, Rab31, Sell, Shisa2, Slc2a3, Slfn4, Spib, Tmem45b (PMID 19925653)
- Foxf1 (PMID 11238010)

The compound results in increased expression of protein:
- Ccl2, Pla2g4a (PMID 16443645)
- Foxm1, Pcna (PMID 11238010)
- Hnrnpa1, Srsf1 (PMID 15390079)
- Ptgs1, Ptgs2 (PMID 11696405)
- Gclc (PMID 21536018)

The compound affects the localization of protein:
- Elavl1, Hnrnpd (PMID 10900464)
- Hnrnpa1, Srsf1 (PMID 15390079)
- Alox5 (PMID 12376474)

The compound affects the expression of protein:
- Capn2 (PMID 7716780)

The compound results in increased secretion of protein:
- Ccl2 (PMID 16443645)

The compound affects the localization of mRNA:
- Foxm1 (PMID 12867420)

The compound results in decreased phosphorylation of protein:
- Gja1 (PMID 7586169)

The compound results in increased mutagenesis of gene:
- Kras (PMID 20101149)

The compound results in decreased expression of protein:
- Prkca (PMID 7716780)

Interactions in context:
- the compound inhibits the reaction [AGT protein results in increased expression of PSMC6 protein] (PMID 17532611)
- the compound inhibits the reaction [AGT protein results in increased phosphorylation of NFKBIA protein] (PMID 17532611)
- Celecoxib inhibits the reaction [the compound affects the localization of ALOX5 protein] (PMID 12376474)
- the compound inhibits the reaction [Reactive Oxygen Species results in decreased expression of ATP6V1A protein] (PMID 12470298)
- [the compound co-treated with Oxygen] results in increased cleavage of CASP3 protein (PMID 16272459)
- zAsp(Ome)-Arg-His-Asp(Ome)-fluoromethyl ketone inhibits the reaction [[the compound co-treated with Oxygen] results in increased cleavage of CASP3 protein] (PMID 16272459)
- the compound inhibits the reaction [Methylnitrosourea results in increased expression of CCL2 protein] (PMID 16822543)
- [the compound results in increased expression of FOXM1 mRNA] which results in increased expression of CCNA2 mRNA (PMID 12867420)
- [the compound results in increased expression of FOXM1 mRNA] which results in increased expression of CCNB1 mRNA (PMID 12867420)
- [the compound co-treated with Oxygen] results in increased expression of CCND1 protein (PMID 16272459)
- [the compound results in increased expression of FOXM1 mRNA] which results in increased expression of CCNE1 mRNA (PMID 12867420)
- [the compound results in increased expression of FOXM1 mRNA] which results in increased expression of CCNF mRNA (PMID 12867420)
- [the compound co-treated with Methylcholanthrene] results in increased expression of CD44 mRNA alternative form (PMID 15390079)
- [the compound co-treated with Oxygen] results in decreased expression of CDH1 protein (PMID 16272459)
- the compound inhibits the reaction [Reactive Oxygen Species results in decreased expression of COX2 protein] (PMID 12470298)
- the compound inhibits the reaction [Methylnitrosourea results in increased expression of CSF2 protein] (PMID 16822543)
- [the compound co-treated with Oxygen] affects the localization of CTNNB1 protein (PMID 16272459)
- [the compound co-treated with Oxygen] results in increased expression of CTNNB1 protein (PMID 16272459)
- the compound inhibits the reaction [cholestane-3,5,6-triol affects the localization of CYCS protein] (PMID 19121293)
- the compound affects the reaction [beta-Naphthoflavone results in increased expression of CYP1A1 mRNA] (PMID 21094198)
- the compound inhibits the reaction [DCD protein results in increased phosphorylation of NFKBIA protein] (PMID 17532611)
- [Oxygen co-treated with the compound] results in increased expression of ELN mRNA (PMID 10761639)
- FOXM1 protein affects the susceptibility to the compound (PMID 18345025, 19672312)
- the compound results in increased alkylation of and results in decreased activity of GSTP1 protein (PMID 21536018)
- [the compound co-treated with Oxygen] results in increased expression of HNF1A mRNA (PMID 16272459)
- [the compound co-treated with Methylcholanthrene] affects the localization of HNRNPA1 protein (PMID 15390079)
- [the compound co-treated with Methylcholanthrene] results in increased expression of HNRNPA1 protein (PMID 15390079)
- [Methylcholanthrene co-treated with the compound] affects the expression of HNRNPA2B1 protein (PMID 17477362)
- HRAS protein results in increased susceptibility to the compound (PMID 11599794)
- the compound inhibits the reaction [Methylnitrosourea results in decreased expression of IL10 protein] (PMID 16822543)
- the compound inhibits the reaction [Tetradecanoylphorbol Acetate results in increased expression of IL1A mRNA] (PMID 8435107)
- the compound inhibits the reaction [Methylnitrosourea results in increased expression of IL2 protein] (PMID 16822543)
- the compound inhibits the reaction [Methylnitrosourea results in increased expression of IL4 protein] (PMID 16822543)
- [the compound co-treated with Oxygen] results in increased expression of ILK protein (PMID 16272459)
- [the compound co-treated with Oxygen] results in increased expression of LEF1 mRNA (PMID 16272459)
- the compound inhibits the reaction [Methylnitrosourea results in increased expression of LEP protein] (PMID 16822543)
- NFE2L2 protein results in decreased susceptibility to the compound (PMID 10535991)
- the compound inhibits the reaction [Reactive Oxygen Species results in decreased expression of PSMC6 mRNA] (PMID 12470298)
- [the compound co-treated with Methylcholanthrene] affects the localization of SRSF1 protein (PMID 15390079)
- [the compound co-treated with Methylcholanthrene] results in increased expression of SRSF1 protein (PMID 15390079)
- the compound inhibits the reaction [Methylnitrosourea results in increased expression of THPO protein] (PMID 16822543)
- the compound inhibits the reaction [Dextran Sulfate promotes the reaction [Ascorbic Acid promotes the reaction [Quartz results in increased secretion of TNF protein]]] (PMID 19298665)
- the compound inhibits the reaction [Dextran Sulfate promotes the reaction [Quartz results in increased secretion of TNF protein]] (PMID 19298665)
- the compound inhibits the reaction [Methylnitrosourea results in increased expression of TNF protein] (PMID 16822543)
- the compound inhibits the reaction [Methylnitrosourea results in increased expression of VEGFA protein] (PMID 16822543)

Effects on cell and tissue processes:
- the compound results in decreased cell population proliferation, in B-Lymphocytes, Cells, Cultured (PMID 7928003)
- the compound results in increased DNA catabolic process, endonucleolytic, in Colon (PMID 12160896)
- the compound results in increased DNA catabolic process, endonucleolytic, in Stomach (PMID 12160896)
- the compound results in increased DNA catabolic process, endonucleolytic, in Urinary Bladder (PMID 12160896)
- the compound results in increased DNA catabolic process, endonucleolytic, in Brain (PMID 12160896)
- the compound inhibits the reaction [[perfluorooctane sulfonic acid results in increased reactive oxygen species biosynthetic process] which results in increased abundance of Reactive Oxygen Species], in Astrocytes (PMID 33812015)
- the compound inhibits the reaction [[perfluorooctanoic acid results in increased reactive oxygen species biosynthetic process] which results in increased abundance of Reactive Oxygen Species], in Astrocytes (PMID 33812015)
- the compound inhibits the reaction [Amiodarone results in increased response to oxidative stress], in Hepatocytes, Cells, Cultured (PMID 17487265)

Compound: Butylated Hydroxytoluene (MeSH D002084)
